Tomida2003 - Calcium Oscillatory-induced translocation of nuclear factor of activated T cells (BioModels BIOMD0000000678)

Organism: Homo sapiens
Publication: PMID 12881417
Annotated as: GO:0033173

Tomida2003 - NFAT functions Calcium Oscillation
This model is described in the article:
NFAT functions as a working memory of Ca2+ signals in decoding Ca2+ oscillation.
Tomida T, Hirose K, Takizawa A, Shibasaki F, Iino M.
EMBO J. 2003 Aug; 22(15): 3825-3832
Abstract:
Transcription by the nuclear factor of activated T cells (NFAT) is regulated by the frequency of Ca(2+) oscillation. However, why and how Ca(2+) oscillation regulates NFAT activity remain elusive. NFAT is dephosphorylated by Ca(2+)-dependent phosphatase calcineurin and translocates from the cytoplasm to the nucleus to initiate transcription. We analyzed the kinetics of dephosphorylation and translocation of NFAT. We show that Ca(2+)-dependent dephosphorylation proceeds rapidly, while the rephosphorylation and nuclear transport of NFAT proceed slowly. Therefore, after brief Ca(2+) stimulation, dephosphorylated NFAT has a lifetime of several minutes in the cytoplasm. Thus, Ca(2+) oscillation induces a build-up of dephosphorylated NFAT in the cytoplasm, allowing effective nuclear translocation, provided that the oscillation interval is shorter than the lifetime of dephosphorylated NFAT. We also show that Ca(2+) oscillation is more cost-effective in inducing the translocation of NFAT than continuous Ca(2+) signaling. Thus, the lifetime of dephosphorylated NFAT functions as a working memory of Ca(2+) signals and enables the control of NFAT nuclear translocation by the frequency of Ca(2+) oscillation at a reduced cost of Ca(2+) signaling.

Compartments: Jurkat cell (size 1) BTO:0000661

Species
- NFAT_phosphorylated: initial 1; PR:000003112; UniProt Q12968 NFATC3
- NFAT_dephosphorylated: initial 0; PR:000003112; UniProt Q12968 NFATC3
- NFAT_transported: initial 0; fixed; PR:000003112; UniProt Q12968 NFATC3; GO:0005634
- stimulus: initial 1; fixed; NCIT:C41210

Reactions
1. Dephosphorylation: NFAT_phosphorylated => NFAT_dephosphorylated
   modifier: stimulus (raises the rate)
   rate = Jurkat_cell * function_for_modified_reaction_1(NFAT_phosphorylated, k1, stimulus)
   NCIT:C17275, CHEBI:53439, GO:0016311
2. Phosphorylation: NFAT_dephosphorylated => NFAT_phosphorylated
   rate = Jurkat_cell * k2 * NFAT_dephosphorylated
   GO:0016310
3. Translocation: NFAT_dephosphorylated => NFAT_transported
   rate = Jurkat_cell * k3 * NFAT_dephosphorylated
   GO:0051531
4. Nuclear_export: NFAT_transported => NFAT_phosphorylated
   rate = Jurkat_cell * k4 * NFAT_transported
   GO:0051168

Rules and equations
- NFAT_transported = 1 - NFAT_phosphorylated - NFAT_dephosphorylated
- pNFAT = 100 * NFAT_phosphorylated
- tNFAT = 100 * NFAT_transported
- dNFAT = 100 * NFAT_dephosphorylated
- stimulus = {1 if time - floor(time / ModelValue_13) * ModelValue_13 < ModelValue_17; otherwise 0}

Functions
- function_for_modified_reaction_1(NFAT_phosphorylated, k1, stimulus) = k1 * stimulus * NFAT_phosphorylated
- function_for_modified_reaction_0(k1, stimulus, substrate) = k1 * stimulus * substrate

Parameters
k1 = 0.359; k2 = 0.147; k3 = 0.06; k4 = 0.035; stim_frequency = 3; stim_duration = 1; ModelValue_17 (Initial for stim_duration) = 1; ModelValue_13 (Initial for stim_frequency) = 3

Initial assignments
- ModelValue_17 = stim_duration
- ModelValue_13 = stim_frequency